Flavonoid biosynthesis in Oryza sativa subsp. japonica (Rice)

Class: Secondary metabolite biosynthesis

Member: Chalcone--flavanone isomerase, gene CHI (Os03g0819600), UniProt Q84T92, EC 5.5.1.6
  a chalcone = a flavanone.
  Function: Catalyzes the intramolecular cyclization of bicyclic chalcones into tricyclic (S)-flavanones. Responsible for the isomerization of 4,2',4',6'-tetrahydroxychalcone (also termed chalcone) into naringenin (By similarity).
Member: Chalcone synthase 1, gene CHS1 (Os11g0530600), UniProt Q2R3A1, EC 2.3.1.74
  (E)-4-coumaroyl-CoA + 3 malonyl-CoA + 3 H(+) = 2',4,4',6'-tetrahydroxychalcone + 3 CO2 + 4 CoA [RHEA:11128]
  Function: The primary product of this enzyme is 4,2',4',6'-tetrahydroxychalcone (also termed naringenin-chalcone or chalcone) which can under specific conditions spontaneously isomerize into naringenin.
Member: Chalcone synthase 2, gene CHS2 (Os07g0214900), UniProt Q8H4L3, EC 2.3.1.74
  (E)-4-coumaroyl-CoA + 3 malonyl-CoA + 3 H(+) = 2',4,4',6'-tetrahydroxychalcone + 3 CO2 + 4 CoA [RHEA:11128]
Member: Flavonoid 3'-monooxygenase CYP75B3, gene CYP75B3 (Os10g0320100), UniProt Q7G602, EC 1.14.14.82
  a 3'-unsubstituted flavone + reduced [NADPH--hemoprotein reductase] + O2 = a 3'-hydroxyflavone + oxidized [NADPH--hemoprotein reductase] + H2O + H(+) [RHEA:16337] PMID:18726614
  Cofactors: heme
  Location: Membrane; Single-pass membrane protein
  Evidence for the pathway: curator inference
Member: Flavonoid 3'-monooxygenase CYP75B4, gene CYP75B4 (Os10g0317900), UniProt Q8LM92, EC 1.14.14.82
  a 3'-unsubstituted flavone + reduced [NADPH--hemoprotein reductase] + O2 = a 3'-hydroxyflavone + oxidized [NADPH--hemoprotein reductase] + H2O + H(+) [RHEA:16337] PMID:26082402
  Cofactors: heme
  Location: Membrane; Single-pass membrane protein
  Function: Catalyzes the 3'-hydroxylation of the flavonoid B-ring to the 3',4'-hydroxylated state. Catalyzes in vitro 3'-hydroxylation of different flavonoids. Catalyzes the conversion of apigenin to luteolin, naringenin to eriodictyol, and kaempferol to quercetin. Possesses specific 5'-hydroxylase activity toward chrysoeriol (a 3'-methoxylated flavone) and is indispensable for tricin formation. Converts chrysoeriol to selgin, a precursor of tricin, suggesting that chrysoeriol, instead of tricetin, is an intermediate in tricin biosynthesis.
  Evidence for the pathway: curator inference
Member: Cytochrome P450 93G1, gene CYP93G1 (Os04g0101400), UniProt Q0JFI2, EC 1.14.19.76
  a flavanone + reduced [NADPH--hemoprotein reductase] + O2 => a flavone + oxidized [NADPH--hemoprotein reductase] + 2 H2O + H(+) [RHEA:57680] PMID:24843076
  Cofactors: heme
  Location: Membrane; Single-pass membrane protein
  Evidence for the pathway: curator inference
Member: Cytochrome P450 93G2, gene CYP93G2 (Os06g0102100), UniProt Q5VRI5, EC 1.14.14.162
  a flavanone + reduced [NADPH--hemoprotein reductase] + O2 => a 2-hydroxyflavanone + oxidized [NADPH--hemoprotein reductase] + H2O + H(+) [RHEA:57584] PMID:20647377
  (2S)-naringenin + reduced [NADPH--hemoprotein reductase] + O2 => (2S)-2-hydroxynaringenin + oxidized [NADPH--hemoprotein reductase] + H2O + H(+) [RHEA:57588] PMID:20647377
  (S)-eriodictyol + reduced [NADPH--hemoprotein reductase] + O2 => (2S)-2-hydroxyeriodictyol + oxidized [NADPH--hemoprotein reductase] + H2O + H(+) [RHEA:57596] PMID:20647377
  Cofactors: heme
  Location: Membrane; Single-pass membrane protein
  Evidence for the pathway: curator inference
Member: Flavanone 3-dioxygenase 1, gene F3H-1 (Os04g0662600), UniProt Q7XM21, EC 1.14.11.9
  a (2S)-flavan-4-one + 2-oxoglutarate + O2 = a (2R,3R)-dihydroflavonol + succinate + CO2 [RHEA:18621] PMID:18413994
  Cofactors: Fe(2+), L-ascorbate
  Evidence for the pathway: curator inference
Member: Flavanone 3-dioxygenase 2, gene F3H-2 (Os10g0536400), UniProt Q8W2X5, EC 1.14.11.9
  a (2S)-flavan-4-one + 2-oxoglutarate + O2 = a (2R,3R)-dihydroflavonol + succinate + CO2 [RHEA:18621] PMID:18413994
  Cofactors: Fe(2+), L-ascorbate
  Evidence for the pathway: curator inference
Member: Flavanone 3-dioxygenase 3, gene F3H-3 (Os04g0667200), UniProt Q7XR84, EC 1.14.11.9
  a (2S)-flavan-4-one + 2-oxoglutarate + O2 = a (2R,3R)-dihydroflavonol + succinate + CO2 [RHEA:18621] PMID:18413994
  Cofactors: Fe(2+), L-ascorbate
  Evidence for the pathway: curator inference
Member: Bisdemethoxycurcumin synthase, gene Os07g0271500, UniProt Q8LIL0, EC 2.3.1.211
  2 4-coumaroyl-CoA + malonyl-CoA + H2O + H(+) = bisdemethoxycurcumin + 2 CO2 + 3 CoA [RHEA:34803]
  Function: Plant-specific type III polyketide synthase (PKS) that catalyzes the one-pot formation of the C6-C7-C6 diarylheptanoid scaffold of bisdemethoxycurcumin by the condensation of two molecules of 4-coumaroyl-CoA and one molecule of malonyl-CoA.
